Pathway figure: FMN-induced endothelium-dependent vasorelaxation via the PI3K/PTEN/Akt signaling pathway.Notes: FMN is absorbed into the endothelium and targeted PTEN leading to the phosphorylation of PI3K/Akt
Paper: Formononetin induces vasorelaxation in rat thoracic aorta via regulation of the PI3K/PTEN/Akt signaling pathway. Teng Li, et al. Drug Des Devel Ther. 2018;12:3675-3684. PMC6219413, F6

Caption: FMN-induced endothelium-dependent vasorelaxation via the PI3K/PTEN/Akt signaling pathway.Notes: FMN is absorbed into the endothelium and targeted PTEN leading to the phosphorylation of PI3K/Akt. NO is synthesized by eNOS, which diffuses to affect the VSMCs and exerts vasorelaxant effects through a series of reactions. This endothelium-dependent vasodilation can be inhibited by l-NAME.Abbreviations: EC, endothelial cell; eNOS, endothelial nitric oxide synthase; FMN, formononetin; l-NAME, NG-nitro-l-arginine methyl ester; NO, nitric oxide; PIP2, phosphatidylinositol-4,5-biphosphate; PIP3, phosphatidylinositol-3,4,5-triphosphate; VSMC, vascular smooth muscle cell.
